Organism: Diaporthe amygdali (Fusicoccum amygdali)

Member: Phomopsene synthase, gene PaPS, UniProt P9WEV6, EC 4.2.3.-, 2.5.1.29
  isopentenyl diphosphate + (2E,6E)-farnesyl diphosphate = (2E,6E,10E)-geranylgeranyl diphosphate + diphosphate [RHEA:17653] PMID:19161275, PMID:28270685
  Cofactors: Mg(2+)
  Function: Bifunctional terpene synthase; part of the gene cluster that mediates the biosynthesis of the diterpene methyl phomopsenonate (PubMed:19161275, PubMed:28270685). At first, the universal precursor of diterpene, geranylgeranyl diphosphate (GGPP) is provided and is cyclized by the unusual bifunctional terpene synthase PaPS to give phomopsene (PubMed:19161275, PubMed:28270685). The C-terminal prenyltransferase domain of PaPS catalyzes formation of GGPP, whereas the N-terminal terpene cyclase domain catalyzes the cyclization of GGPP to phomopsene (PubMed:19161275, PubMed:28270685). Since the oxidation of a methylgroup to a carboxyl group is frequently catalyzed by a cytochrome P450 monooxygenase, the C-16 methyl group would be oxidized by the cluster-specific cytochrome P450 monooxygenase ORF3 (Probable). Subsequently, oxidation of the allylic position and methylation of the carboxyl group may give methyl phomopsenonate (Probable). Although further study is necessary to identify genes such as a monooxygenase and a methyltransferase, the predicted functions of genes on the cluster are correlated with the structure of methyl phomopsenonate (Probable).
  Evidence for the pathway: experimental (PMID:28270685)

Pathway: terpenoid biosynthesis (secondary metabolite biosynthesis) in Diaporthe amygdali (Fusicoccum amygdali).
